SynGO synapse annotation of Als2
GO-CAM causal activity model. Organism: Mus musculus.
Rationale: Figure 1, 2: Alsin (ALS2) interacts with GRIP1 and both proteins co-localize at the postsynapse. Figure 4: Increased ratio of synaptic GluR2-lacking AMPARs versus GluR2-containing AMPARs in ALS2 -/- cortical neurons. Figure 5: Decreased presentation of GluR2 at the plasma membrane of ALS2 -/- cortical neurons after AMPA treatment.. Experimental description: "The generation of ALS2 knock-out mice was performed as described previously (Cai et al., 2005)" construct; "The full-length mouse ALS2 cDNA clone was obtained by a combination of 5' rapid amplification of cDNA ends PCR and screening of a mouse brain cDNA library (Origene, Rockville, MD)." antibody: "The alsin polyclonal antibody (1:1000), ALS2-1081, was made by immunizing rabbit with a polypeptide corresponding to alsin residues 1081-1110 (Yamanaka et al., 2003)." PMID:14668431

Annotated activities:
1. activity of Als2 [PMID 17093100]
   part of: regulation of postsynaptic membrane neurotransmitter receptor levels (occurs in glutamatergic synapse (part of hippocampal formation)) [PMID 17093100]

Gene products: Als2